# Adenoviridae DNA polymerase
KEGG ortholog K21923
Symbol: POL
EC: 2.7.7.7

## Pathways
- Viral replication (map03240)
- Virion - Adenovirus (map03267)

## Functional classification
- KEGG Orthology (KO) > Brite Hierarchies > Viral protein families > Viral proteins
- Enzymes > 2. Transferases > 2.7  Transferring phosphorus-containing groups > 2.7.7  Nucleotidyltransferases > 2.7.7.7  DNA-directed DNA polymerase
- Viral proteins > dsDNA viruses > Human adenovirus
- DNA polymerases [br01612.html] > DNA polymerases in prokaryotes, eukaryotes and viruses

## Cross-references
- GO: 0003887

## References
- Brenkman AB et al. Molecular architecture of adenovirus DNA polymerase and location of the protein primer. J Virol 76:8200-7 (2002) doi:10.1128/JVI.76.16.8200-8207.2002
